MNXR174159: beta1,2-xylosyltransferase

Reaction: UDP (MNXM1102128) + a beta-D-GlcNAc-(1->2)-alpha-D-Man-(1->3)-[beta-D-GlcNAc-(1->2)-alpha-D-Man-(1->6)]-[beta-D-Xyl-(1->2)]-beta-D-Man-(1->4)-beta-D-GlcNAc-(1->4)-beta-D-GlcNAc}-N-Asn-[protein] (MNXM167869) = UDP-alpha-D-xylose (MNXM1363954) + GnGn-GP (MNXM728827)
Not balanced or not checked.
Compounds:
- UDP (MNXM1102128; chebi:58223), C9H11N2O12P2, charge -3, SMILES O=C1C=CN([C@@H]2O[C@H](COP(=O)([O-])OP(=O)([O-])[O-])[C@@H](O)[C@H]2O)C(=O)N1
- a beta-D-GlcNAc-(1->2)-alpha-D-Man-(1->3)-[beta-D-GlcNAc-(1->2)-alpha-D-Man-(1->6)]-[beta-D-Xyl-(1->2)]-beta-D-Man-(1->4)-beta-D-GlcNAc-(1->4)-beta-D-GlcNAc}-N-Asn-[protein] (MNXM167869; metacycM:N4-N-ACETYL-BETA-D-GLUCOSAMINYL-X), C59H96N6O41*2, charge 0, SMILES [*]N[C@@H](CC(=O)N[C@@H]1O[C@H](CO)[C@@H](O[C@@H]2O[C@H](CO)[C@@H](O[C@@H]3O[C@H](CO[C@H]4O[C@H](CO)[C@@H](O)[C@H](O)[C@@H]4O[C@H]4O[C@H](CO)[C@@H](O)[C@H](O)[C@H]4NC(C)=O)[C@@H](O)[C@H](O[C@H]4O[C@H](CO)[C@@H](O)[C@H](O)[C@@H]4O[C@@H]4O[C@H](CO)[C@@H](O)[C@H](O)[C@H]4NC(C)=O)[C@@H]3O[C@@H]3OC[C@@H](O)[C@H](O)[C@H]3O)[C@H](O)[C@H]2NC(C)=O)[C@H](O)[C@H]1NC(C)=O)C([*])=O
- UDP-alpha-D-xylose (MNXM1363954; chebi:57632), C14H20N2O16P2, charge -2, SMILES O=C1C=CN([C@@H]2O[C@H](COP(=O)([O-])OP(=O)([O-])O[C@H]3OC[C@@H](O)[C@H](O)[C@H]3O)[C@@H](O)[C@H]2O)C(=O)N1
- GnGn-GP (MNXM728827; seedM:cpd27627), C54H90N6O38, charge 0, SMILES CC(=O)N[C@@H]1[C@@H](O)[C@H](O[C@@H]2O[C@H](CO)[C@@H](O[C@@H]3O[C@H](CO[C@H]4O[C@H](CO)[C@@H](O)[C@H](O)[C@@H]4O[C@@H]4O[C@H](CO)[C@@H](O)[C@H](O)[C@H]4NC(C)=O)[C@@H](O)[C@H](O[C@H]4O[C@H](CO)[C@@H](O)[C@H](O)[C@@H]4O[C@@H]4O[C@H](CO)[C@@H](O)[C@H](O)[C@H]4NC(C)=O)[C@@H]3O)[C@H](O)[C@H]2NC(C)=O)[C@@H](CO)O[C@H]1NC(=O)CC([NH3+])C(=O)[O-]
EC numbers: 2.4.2.38 (glycoprotein 2-beta-D-xylosyltransferase)

The same reaction in each source database:
- ModelSEED rxn17627 (beta1,2-xylosyltransferase; 2.4.2.38-RXN.c; glycoprotein 2-beta-D-xylosyltransferase): UDP-xylose + GnGn-GP = UDP + 2 H+ + GnGnX-GP
- ModelSEED rxn17628 (beta1,2-xylosyltransferase; 2.4.2.38-RXN.g; glycoprotein 2-beta-D-xylosyltransferase): UDP-xylose + GnGn-GP = UDP + 2 H+ + GnGnX-GP
